fras1 (ZFIN:ZDB-GENE-060526-68)
Organism: Danio rerio
Type: Gene Ontology causal activity model

Annotated activities:
- fras1 acts causally upstream of or within embryonic viscerocranium morphogenesis [mutant phenotype: PMID 27265864]
- fras1 acts causally upstream of or within basement membrane organization [mutant phenotype: PMID 20419147]
- fras1 acts causally upstream of or within epithelial structure maintenance [mutant phenotype: PMID 24232570]
- fras1 acts causally upstream of or within fin morphogenesis [mutant phenotype: PMID 20419147]
- fras1 acts causally upstream of or within endoderm development [mutant phenotype: PMID 22782724]
- fras1 acts causally upstream of or within fin development [mutant phenotype: PMID 9007245]